Reaction: (Z)-3-aminoacrylate (MNXM162288) + Acceptor (MNXM8975) + H2O (WATER) = (Z)-3-aminoperacrylic acid (MNXM3415) + a reduced two electron carrier (MNXM36)
Not balanced or not checked.

The same reaction in each source database:
- ModelSEED: (Z)-3-Peroxyaminoacrylate + Donor-H2 = H2O + H+ + Aminoacrylate + Acceptor

Names: RXN0-6461.c

Source identifiers: ModelSEED rxn26398
MetaNetX MNXR177728
